Signed pathway graph from Reactome. Organism: Homo sapiens.

Importin beta-1:Rev multimer complex is a complex of KPNB1
Importin beta-1:Rev multimer complex activates or gives rise to (+) Rev:Importin-beta:B23
Rev:Importin-beta:B23 is a complex of nucleoporin-associated Rev:Importin-beta:B23 complex
Rev:importin-beta:B23:Ran-GTP complex is a complex of Ran-GTP, Rev:Importin-beta:B23
Rev:importin-beta:B23:Ran-GTP complex activates or gives rise to (+) Importin-beta:Ran GTP complex
nucleoporin-associated Rev:Importin-beta:B23 complex is a complex of Rev:Importin-beta:B23, Nuclear Pore Complex (NPC)
Nuclear Pore Complex (NPC) is a complex of nucleoporin-associated Rev:Importin-beta:B23 complex

Genes (1): KPNB1

Pathway: Nuclear import of Rev protein